CGA+CGB7
Organism: Homo sapiens

Receptors in cell-cell communication lists:
LHCGR (Lutropin-choriogonadotropic hormone receptor): listed by OmniPath ligrecextra